Organism: Homo sapiens
Category: Metabolic

Proteins:
Cytochrome P450 1A2 (CYP1A2, P05177); Cytochrome P450 3A4 (CYP3A4, P08684)

Compounds and other labels in the diagram:
Almitrine; Liver

Summary:
Metabolites of Almitrine are predicted with biotransformer.

References:
PMID 35536252, PMID 2575218, PMID 3755823, PMID 3462722, PMID 11181494, PMID 3460094, PMID 3267210

Pathway: Almitrine Predicted Metabolism Pathway (SMP0174775, PW176453)